Butoconazole nitrate (USP)
KEGG drug D00880
Also called: Femstat (TN); Gynazole-1 (TN)

Properties
  Formula: C19H17Cl3N2S. HNO3
  Exact mass: 473.0134
  Mol weight: 474.79

Efficacy
  Antifungal, Ergosterol biosynthesis inhibitor

Diseases
  Vulvovaginal candidiasis

Targets
  sterol 14alpha-demethylase

Pathways of the targets
  Steroid biosynthesis (ko00100)

Class
  Antifungal
  DG01883  Imidazole antifungal

Classification
  Anatomical Therapeutic Chemical (ATC) classification > G GENITO URINARY SYSTEM AND SEX HORMONES > G01 GYNECOLOGICAL ANTIINFECTIVES AND ANTISEPTICS > G01A ANTIINFECTIVES AND ANTISEPTICS, EXCL. COMBINATIONS WITH CORTICOSTEROIDS > G01AF Imidazole derivatives > G01AF15 Butoconazole
  USP drug classification > Dermatological Agents > Topical Anti-infectives > Antifungals, Dermatological > Butoconazole
  Drug groups > Antifungal > DG01883  Imidazole antifungal > DG00444  Butoconazole
  Antimicrobials > Antifungals > Ergosterol biosynthesis inhibitor > Imidazole
  Rx-to-OTC switch list in the USA [br08315.html]

Comment
  Imidazole derivative
  Same as: C08066
  ATC code: G01AF15
  Chemical structure group: DG00444
  Product (DG00444): D00880<US>

Cross-references
  CAS: 64872-77-1
  PubChem: 7847944
  ChEBI: 3241
  LigandBox: D00880
  J-GLOBAL: J395.789F
